Regulated entity: corticosterone
Type: small molecule
Organism: Homo sapiens
Identifier: CHEBI:16827

Curated causal relations that act on it:
- CYP11B1 (Cytochrome P450 11B1, mitochondrial) up-regulates the quantity of corticosterone (small molecule) by chemical modification.
  Evidence (PMID 33117906; Homo sapiens, zona glomerulosa): The zona glomerulosa lacks the 17alpha-hydroxylase enzyme, committing pregnenolone to the exclusive production of aldosterone. In the adrenal steroidogenic pathway, 21-hydroxylase (P450c21) catalyzes the conversion of 17-hydroxyprogesterone (17OHP) to 11-deoxycortisol to form cortisol and the conversion of progesterone to 11-deoxycorticosterone to form aldosterone
- CYP11B2 (Cytochrome P450 11B2, mitochondrial) up-regulates the quantity of corticosterone (small molecule) by chemical modification.
  Evidence (PMID 33117906; Homo sapiens, zona glomerulosa): The zona glomerulosa lacks the 17alpha-hydroxylase enzyme, committing pregnenolone to the exclusive production of aldosterone. In the adrenal steroidogenic pathway, 21-hydroxylase (P450c21) catalyzes the conversion of 17-hydroxyprogesterone (17OHP) to 11-deoxycortisol to form cortisol and the conversion of progesterone to 11-deoxycorticosterone to form aldosterone
- 11-deoxycorticosterone (small molecule) up-regulates the quantity of corticosterone (small molecule) as its precursor.
  Evidence (PMID 33117906; Homo sapiens, zona glomerulosa): The zona glomerulosa lacks the 17alpha-hydroxylase enzyme, committing pregnenolone to the exclusive production of aldosterone. In the adrenal steroidogenic pathway, 21-hydroxylase (P450c21) catalyzes the conversion of 17-hydroxyprogesterone (17OHP) to 11-deoxycortisol to form cortisol and the conversion of progesterone to 11-deoxycorticosterone to form aldosterone